Organism: Shewanella sp. (strain ANA-3)

Sub-pathway: L-histidine from 5-phospho-alpha-D-ribose 1-diphosphate
Step 1 of 9: ATP phosphoribosyltransferase, gene hisG (Shewana3_1854), UniProt A0KWB6, EC 2.4.2.17
  1-(5-phospho-beta-D-ribosyl)-ATP + diphosphate = 5-phospho-alpha-D-ribose 1-diphosphate + ATP [RHEA:18473]
  Cofactors: Mg(2+)
  Regulation: Feedback inhibited by histidine.
  Location: Cytoplasm
  Evidence for the pathway: by sequence model
Step 4 of 9: 1-(5-phosphoribosyl)-5-[(5-phosphoribosylamino)methylideneamino] imidazole-4-carboxamide isomerase, gene hisA (Shewana3_1849), UniProt A0KWB1, EC 5.3.1.16
  1-(5-phospho-beta-D-ribosyl)-5-[(5-phospho-beta-D-ribosylamino)methylideneamino]imidazole-4-carboxamide = 5-[(5-phospho-1-deoxy-D-ribulos-1-ylimino)methylamino]-1-(5-phospho-beta-D-ribosyl)imidazole-4-carboxamide [RHEA:15469]
  Location: Cytoplasm
  Evidence for the pathway: by sequence model
Step 5 of 9: Imidazole glycerol phosphate synthase subunit HisF, gene hisF (Shewana3_1848), UniProt A0KWB0, EC 4.3.2.10
  5-[(5-phospho-1-deoxy-D-ribulos-1-ylimino)methylamino]-1-(5-phospho-beta-D-ribosyl)imidazole-4-carboxamide + L-glutamine = D-erythro-1-(imidazol-4-yl)glycerol 3-phosphate + 5-amino-1-(5-phospho-beta-D-ribosyl)imidazole-4-carboxamide + L-glutamate + H(+) [RHEA:24793]
  Location: Cytoplasm
  Evidence for the pathway: by sequence model

Pathway: L-histidine biosynthesis (amino-acid biosynthesis) in Shewanella sp. (strain ANA-3).
